Caption: Biological mechanisms linking diabetes and intraocular malignancy. Tumor cells undergo metabolic reprogramming to meet their energy needs for rapid proliferation. Warburg effect and anaerobic glycolysis are involved in the formation and development of intraocular malignancies in the early stage and advanced stage, respectively. Insulin resistance improves carcinogenesis by developing an adiponectin-deficient environment, direct insulin/insulin receptor pathway, and indirect IGF-1/IGF-1R signaling pathway. Both IGF-1/IGF-1R axis and insulin/insulin receptor are involved in the occurrence and development of intraocular malignancy through PI3K/AKT and Ras/Raf/MEK/ERK signaling pathways. →, activation; ⊥, inhibition.
Paper: New insights into the prognosis of intraocular malignancy: Interventions for association mechanisms between cancer and diabetes. Lingwen Gu, et al. Front Oncol. 2022;12:958170. PMC9393514, F1
Pathway figure: New insights into the prognosis of intraocular malignancy: Interventions for association mechanisms between cancer and diabetes
